MNXR147012: aldehyde dehydrogenase (NADP(+))

Reaction: an aldehyde (MNXM277) + NADP(+) (MNXM5) + H2O (WATER) = NADPH (MNXM738702) + a carboxylate (MNXM739617)
Not balanced or not checked.
Compounds:
- an aldehyde (MNXM277; chebi:17478), CHO*, charge 0, SMILES [*]C=O
- NADP(+) (MNXM5; chebi:58349), C21H25N7O17P3, charge -3, SMILES NC(=O)C1=CC=C[N+]([C@@H]2O[C@H](COP(=O)([O-])OP(=O)([O-])OC[C@H]3O[C@@H](N4C=NC5=C4N=CN=C5N)[C@H](OP(=O)([O-])[O-])[C@@H]3O)[C@@H](O)[C@H]2O)=C1
- H2O (WATER; mnx:WATER), H2O, charge 0, SMILES [H]O[H]
- NADPH (MNXM738702; chebi:57783), C21H26N7O17P3, charge -4, SMILES NC(=O)C1=CN([C@@H]2O[C@H](COP(=O)([O-])OP(=O)([O-])OC[C@H]3O[C@@H](N4C=NC5=C4N=CN=C5N)[C@H](OP(=O)([O-])[O-])[C@@H]3O)[C@@H](O)[C@H]2O)C=CC1
- a carboxylate (MNXM739617; metacycM:Carboxylates), CO2*, charge -1, SMILES [*]C(=O)[O-]
EC numbers: 1.2.1.4 (aldehyde dehydrogenase (NADP(+)))

The same reaction in each source database:
- MetaCyc ALDEHYDE-DEHYDROGENASE-NADP+-RXN: an aldehyde + NADP+ + H2O => a carboxylate + NADPH + 2 H+
